MIR5579 (Homo sapiens): relations recorded in Comparative Toxicogenomics Database

MIR5579 is affected by chromium(6+) [PMID 35101437].